Scp2, isoform SCPx (Sterol carrier protein 2, P11915, 1), Rattus norvegicus
============================================================

Lipid metabolism enzyme curated in SwissLipids (SLP:000001233). Curated reactions: 11.

1. hexanoyl-CoA + acetyl-CoA <= 3-oxooctanoyl-CoA + CoA (RHEA:31205)
2. tetradecanoyl-CoA + acetyl-CoA <= 3-oxohexadecanoyl-CoA + CoA (RHEA:18163)
3. CoA + 3-oxohexadecanedioyl-CoA => acetyl-CoA + tetradecanedioyl-CoA (RHEA:40344)
4. tetradecanoyl-CoA + propionyl-CoA <= CoA + 3-oxo-2-methylhexadecanoyl-CoA (RHEA:46346)
5. propionyl-CoA + choloyl-CoA <= 3alpha,7alpha,12alpha-trihydroxy-24-oxo-5beta-cholestan-26-oyl-CoA + CoA (RHEA:16867)
6. butanoyl-CoA + acetyl-CoA <= 3-oxohexanoyl-CoA + CoA (RHEA:31113)
7. octanoyl-CoA + acetyl-CoA <= CoA + 3-oxodecanoyl-CoA (RHEA:31089)
8. acetyl-CoA + decanoyl-CoA <= CoA + 3-oxododecanoyl-CoA (RHEA:31185)
9. dodecanoyl-CoA + acetyl-CoA <= 3-oxotetradecanoyl-CoA + CoA (RHEA:31093)
10. hexadecanoyl-CoA + acetyl-CoA <= CoA + 3-oxooctadecanoyl-CoA (RHEA:35281)
11. 3-oxo-(9Z-octadecenoyl)-CoA + CoA => acetyl-CoA + (7Z)-hexadecenoyl-CoA (RHEA:47401)